HSPA9 (heat shock 70kDa protein 9 (mortalin))
Signalling relations curated in SPIKE. Organism: Homo sapiens.

Upstream: ATM regulates (effect not stated) HSPA9 by phosphorylation. Shelly [Matsuoka 2007, PMID 17525332]
Upstream: ATR regulates (effect not stated) HSPA9 by phosphorylation. QIN [Mu 2007, PMID 17478428]
Interacts with: CHUK (Y2H) [PMID 14743216, 17145710]; MAP3K3 (Y2H) [PMID 14743216, 17145710]; MAP3K1 (Y2H) [PMID 14743216, 17145710]; MED9 (Y2H) [PMID 17145710]; TBK1 (Y2H) [PMID 14743216, 17145710]; CBR1 (Y2H) [PMID 16169070]; NFKBIE (Y2H) [PMID 14743216, 17145710]; NFKBIB (Y2H) [PMID 14743216, 17145710]; NFKBIA (Y2H) [PMID 14743216, 17145710]; NFKB2 (Y2H) [PMID 14743216, 17145710]; NFKB1 (IP) [PMID 14743216]; MAP3K7 (Y2H) [PMID 14743216, 17145710]; FBXO33 (IP) [PMID 16797541]; TRAF6 (Y2H) [PMID 14743216, 17145710]; TRAF2 (Y2H) [PMID 14743216, 17145710]; TRAF1 (Y2H) [PMID 14743216, 17145710]; TNFRSF1B (Y2H) [PMID 14743216, 17145710]; TNFRSF1A (Y2H) [PMID 14743216, 17145710]; TP53 (IP) [PMID 16713569, 17184779]; MPRIP [PMID 14743216]; TAB2 (Y2H) [PMID 14743216, 17145710]; IKBKE (Y2H) [PMID 14743216, 17145710]; HSP90B1 (IP) [PMID 16189514]; VDAC1 (IP) [PMID 16189514]; CFTR (Y2H) [PMID 17145710]
Interacts with: YWHAG [PMID 15324660]; YWHAZ [PMID 15161933]; MAP3K8 (Y2H) [PMID 17145710]; TAB1 (Y2H) [PMID 14743216, 17145710]; CROT [PMID 14743216]; FGF1 (IP) [PMID 16189514]; RIPK3 (Y2H) [PMID 14743216, 17145710]; EGFR (Y2H) [PMID 17145710]; IKBKB (Y2H) [PMID 14743216, 17145710]; H2AX (IP) [PMID 20000738]; PRIM1 [PMID 14743216]; MED19 (Y2H) [PMID 17145710]; REL (Y2H) [PMID 17145710]; RELB (Y2H) [PMID 14743216, 17145710]; RELA (Y2H) [PMID 14743216, 17145710]; RIPK1 (Y2H) [PMID 14743216, 17145710]; RPAIN [PMID 14743216]; IKBKG (Y2H) [PMID 14743216, 17145710]; DNAJA3 (IP) [PMID 16713569]; TANK (Y2H) [PMID 14743216, 17145710]; MAP4K4 [PMID 14743216]; XAB2 [PMID 10944529]; MAP3K14 (Y2H) [PMID 14743216, 17145710]